EC 1.5.1.3: dihydrofolate reductase (BRENDA) (part 21 of 34)
Reaction: 5,6,7,8-tetrahydrofolate + NADP+ = 7,8-dihydrofolate + NADPH + H+

KM (continued):
- 0.035 mM for 7,8-dihydrofolate; Glycine max [Reddy 1976]
- 0.035 mM for NADPH; Mycolicibacterium phlei [Al-Rubeai 1986]
- 0.036 mM for 7,8-dihydrofolate; Homo sapiens [Delcamp 1983]
- 0.037 mM for 7,8-dihydrofolate (pH 7.0, 30°C, mutant D31A); Mycobacterium avium [Boeck 2007]
- 0.0373 mM for NADPH (mutant N51I/C59R/S108N/I164L , pH 8.0, 25°C); Plasmodium falciparum [Sandefur 2007]
- 0.0379 mM for NADPH (mutant N51I/C59R/S108N, pH 8.0, 25°C); Plasmodium falciparum [Sandefur 2007]
- 0.03825 mM for 7,8-dihydrofolate (at pH 7.0 and 22°C); Bombyx mori [Wang 2012]
- 0.0444 mM for 7,8-dihydrofolate (wild-type, pH 8.0, 25°C); Plasmodium falciparum [Sandefur 2007]
- 0.045 mM for 7,8-dihydrofolate (mutant M42W, pH 7.0, 25°C); Escherichia coli [Ohmae 2005]
- 0.05 mM for 7,8-dihydrofolate (recombinant mutant S108Q); Plasmodium falciparum [Sirawaraporn 1997]
- 0.05 mM for NADPH; Crithidia fasciculata, Strigomonas oncopelti [Gutteridge 1969]
- 0.0502 mM for 7,8-dihydrofolate (deletion mutant DELTAArg52/DELTAGly67, at pH 7.0 and 25°C); Escherichia coli [Horiuchi 2010]
- 0.0512 mM for 7,8-dihydrofolate (deletion mutant DELTAArg52/DELTAGly121, at pH 7.0 and 25°C); Escherichia coli [Horiuchi 2010]
- 0.052 mM for NADPH (mutant N51I/C59R/N108S/I164L, pH 7.0); Plasmodium falciparum [Japrung 2007]
- 0.0556 mM for 7,8-dihydrofolate (pH 6.0, 28°C, recombinant enzyme); Leishmania braziliensis [Osorio 2013]
- 0.058 mM for 7,8-dihydrofolate (chimera with Plasmodium falciparum enzyme, pH 7, 25°C); Escherichia coli [Rodrigues 2019]
- 0.0584 mM for NADPH (pH 7.0, 25°C, under atmospheric pressure); Moritella japonica [Murakami 2010]
- 0.06 mM for NADPH (wild-type enzyme); Plasmodium vivax [Tahar 2001]
- 0.067 mM for 7,8-dihydrofolate (chimera with Homo sapiens enzyme, pH 7, 25°C); Escherichia coli [Rodrigues 2019]
- 0.067 mM for NADPH (at 25 °C and 100 mM HEPES, pH 7.5); Mycobacterium tuberculosis [Czekster 2011]
- 0.07 mM for NADPH (mutant enzyme); Plasmodium vivax [Tahar 2001]
- 0.0777 mM for 7,8-dihydrofolate (deletion mutant DELTAArg52/DELTAAla145, at pH 7.0 and 25°C); Escherichia coli [Horiuchi 2010]
- 0.08 mM for 7,8-dihydrofolate (lowest Km value in 3.0 M KCl, recombinant wild-type enzyme); Haloferax volcanii [Blecher 1993]
- 0.0864 mM for NADPH (recombinant mutant S37K/S69N, pH 7.4, 37°C); Pneumocystis jirovecii [Cody 2013]
- 0.097 mM for 7,8-dihydrofolate (mutant enzyme); Plasmodium vivax [Tahar 2001]
- 0.101 mM for NADPH (pH 7.0, 25°C, under atmospheric pressure); Moritella yayanosii [Murakami 2010]
- 0.107 mM for 7,8-dihydrofolate (wild-type enzyme); Plasmodium vivax [Tahar 2001]
- 0.1161 mM for 7,8-dihydrofolate (deletion mutant DELTAArg52, at pH 7.0 and 25°C); Escherichia coli [Horiuchi 2010]
- 0.123 mM for NADP+ (pH 7.8, 25°C, recombinant enzyme); Schistosoma mansoni [Serrao 2017]
- 0.13 mM for 8-Methylpterin (pH 5.0); Homo sapiens [Thibault 1989]
- 0.165 mM for NADPH; Homo sapiens [Morandi 1981]
- 0.198 mM for 7,8-dihydrofolate (pH 7.0, 30°C, mutant D31L); Mycobacterium avium [Boeck 2007]
- 0.2 mM for 8-Methylpterin (pH 7.4); Gallus gallus, Bos taurus [Thibault 1989]
- 0.2301 mM for 7,8-dihydrofolate (mutant enzyme F96I, at pH 7.0 and 25°C); Bacillus anthracis [Beierlein 2010]
- 0.238 mM for dihydrofolate (pH 7.0, 25°C, under atmospheric pressure); Moritella japonica [Murakami 2010]
- 0.25 mM for NADPH; Homo sapiens [Delcamp 1983]
- 0.268 mM for NADH; Escherichia coli [Kraut 1987]
- 0.3 mM for 8-Methylpterin (above pH 7.4); Homo sapiens [Thibault 1989]
- 0.32 mM for NADH; Escherichia coli [Poe 1972]
- 0.415 mM for NADPH; Glycine max [Reddy 1976]
- 16.4 mM for 7,8-dihydrofolate (pH 7.0, 20°C); Moritella profunda [Xu 2003]
- 19.8 mM for 7,8-dihydrofolate (pH 7.0, 30°C); Moritella profunda [Xu 2003]
- 21.7 mM for 7,8-dihydrofolate (pH 7.0, 5°C); Moritella profunda [Xu 2003]

kcat:
- analysis of kinetic and thermodynamic fitting parameters and relaxation dispersion curves at different pH values and temperatures; Escherichia coli [Boehr 2008]
- kcat for wild-type is pH-dependent, maximal kcat at pH 7.0; Streptococcus pneumoniae [Lee 2010]
- pyrimethamine sensitive and resistant strain; Plasmodium berghei [Ferone 1970]
- selenomethionine-containing mutants; Escherichia coli [Shaw 1999]
- 0.003 s-1 for 7,8-dihydrofolate (pH 7, 20°C, mutant enzyme V11D); Thermotoga maritima [Guo 2013]
- 0.02 s-1 for folate; Lacticaseibacillus casei [Dann 1976]
- 0.02 s-1 for NADPH (pH 7.0, 30°C, mutant D31L); Mycobacterium avium [Boeck 2007]
- 0.025 s-1 for 7,8-dihydrofolate (pH 7.0, 30°C, mutant D31L); Mycobacterium avium [Boeck 2007]
- 0.05 s-1 for 7,8-dihydrofolate (pH 7, 20°C, dimeric variant (Xet-3) of dihydrofolate reductase from Escherichia coli prepared by introducing residues located at the Thermotoga maritima dihydrofolate reductase dimer interface); Escherichia coli [Guo 2013]
- 0.05 s-1 for NADPH (pH 7, 20°C, dimeric variant (Xet-3) of dihydrofolate reductase from Escherichia coli prepared by introducing residues located at the Thermotoga maritima dihydrofolate reductase dimer interface); Escherichia coli [Guo 2013]
- 0.06 s-1 for 7,8-dihydrofolate (pH 7, 20°C, wild-type enzyme); Thermotoga maritima [Guo 2013]
- 0.125 s-1 for folate (mutant type); Enterococcus faecium [Nixon 1968]
- 0.2 s-1 for 7,8-dihydrofolate (mutant I51N/C59R/N108S/I164L, pH 7.0); Plasmodium falciparum [Japrung 2007]
- 0.22 s-1 for 7,8-dihydrofolate (deletion mutant DELTAGly121/DELTAAla145, at pH 7.0 and 25°C); Escherichia coli [Horiuchi 2010]
- 0.243 s-1 for 7,8-dihydrofolate (altered enzyme); Mus musculus [Haber 1981]
- 0.3 s-1 for 7,8-dihydrofolate (mutant enzyme R44P, at 15°C, pH not specified in the publication); Escherichia coli [Yokota 2010]
- 0.37 s-1 for 7,8-dihydrofolate (deletion mutant DELTAArg52/DELTAGly121, at pH 7.0 and 25°C); Escherichia coli [Horiuchi 2010]
- 0.38 s-1 for 7,8-dihydrofolate (deletion mutant DELTAGly67/DELTAGly121, at pH 7.0 and 25°C); Escherichia coli [Horiuchi 2010]
- 0.49 s-1 for 7,8-dihydrofolate (mutant carrying the K32M mutation in gene copies 1 and 3 with the Q67H mutation in all gene copies, pH 7.0, 30°C); Escherichia coli [Feng 2008]
- 0.5 s-1 for 7,8-dihydrofolate (mutant F31R/F34A/Q35N, pH 7.6, 23°C); Homo sapiens [Volpato 2007]
- 0.59 s-1 for NADPH (pH 7.0, 30°C, mutant D31A); Mycobacterium avium [Boeck 2007]
- 0.65 s-1 for 7,8-dihydrofolate (mutant V115C, pH 7.6, 23°C); Homo sapiens [Fossati 2008]
- 0.65 s-1 for 7,8-dihydrofolate (recombinant enzyme); Cricetulus griseus [Fan 1997]
- 0.69 s-1 for 7,8-dihydrofolate (mutant enzyme R44D, at 15°C, pH not specified in the publication); Escherichia coli [Yokota 2010]
- 0.86 s-1 for 7,8-dihydrofolate (pH 7.0, 30°C, mutant D31A); Mycobacterium avium [Boeck 2007]
- 0.89 s-1 for 7,8-dihydrofolate (mutant enzyme R44E, at 15°C, pH not specified in the publication); Escherichia coli [Yokota 2010]
- 0.89 s-1 for 7,8-dihydrofolate (mutant enzyme R44Y, at 15°C, pH not specified in the publication); Escherichia coli [Yokota 2010]
- 0.95 s-1 for 7,8-dihydrofolate; Glycine max [Reddy 1976]
- 0.98 s-1 for 7,8-dihydrofolate (mutant enzyme R44L, at 15°C, pH not specified in the publication); Escherichia coli [Yokota 2010]
- 1 s-1 for 7,8-dihydrofolate (mutant F31R/F34T/Q35R, pH 7.6, 23°C); Homo sapiens [Volpato 2007]
- 1 s-1 for 7,8-dihydrofolate (mutant F31R/F34T/Q35S, pH 7.6, 23°C); Homo sapiens [Volpato 2007]
- 1.08 s-1 for folate; Homo sapiens [Morandi 1981]
- 1.1 s-1 for 7,8-dihydrofolate (mutant F31A/F34V/Q35H, pH 7.6, 23°C); Homo sapiens [Volpato 2007]
- 1.15 s-1 for 7,8-dihydrofolate (mutant enzyme R44I, at 15°C, pH not specified in the publication); Escherichia coli [Yokota 2010]
- 1.23 s-1 for 7,8-dihydrofolate (mutant N51I/C59R/S108N, pH 8.0, 25°C); Plasmodium falciparum [Sandefur 2007]
- 1.24 s-1 for 7,8-dihydrofolate (wild-type, pH 8.0, 25°C); Plasmodium falciparum [Sandefur 2007]
- 1.3 s-1 for 7,8-dihydrofolate (mutant F31R/Q35E, pH 7.6, 23°C); Homo sapiens [Volpato 2007]
- 1.31 s-1 for 7,8-dihydrofolate (mutant enzyme R44V, at 15°C, pH not specified in the publication); Escherichia coli [Yokota 2010]
- 1.39 s-1 for 7,8-dihydrofolate (mutant enzyme R44F, at 15°C, pH not specified in the publication); Escherichia coli [Yokota 2010]
- 1.39 s-1 for 7,8-dihydrofolate (pH 7, 20°C, monomeric variant (Xet-3) of dihydrofolate reductase from Escherichia coli prepared by introducing residues located at the Thermotoga maritima dihydrofolate reductase dimer interface); Escherichia coli [Guo 2013]
- 1.39 s-1 for NADPH (pH 7, 20°C, monomeric variant (Xet-3) of dihydrofolate reductase from Escherichia coli prepared by introducing residues located at the Thermotoga maritima dihydrofolate reductase dimer interface); Escherichia coli [Guo 2013]
- 1.4 s-1 for 7,8-dihydrofolate (above, pH 6.0, 25°C recombinant His-tagged enzyme); Brugia malayi [Perez-Abraham 2016]
- 1.4 s-1 for NADPH (pH 8.0, 25°C); Haloarcula japonica [Miyashita 2017]
- 1.42 s-1 for 7,8-dihydrofolate (mutant N51I/C59R/S108N/I164L , pH 8.0, 25°C); Plasmodium falciparum [Sandefur 2007]
- 1.5 s-1 for 7,8-dihydrofolate (mutant N51I/C59R/N108S/I164L, pH 7.0); Plasmodium falciparum [Japrung 2007]
- 1.5 s-1 for 7,8-dihydrofolate (pH 7.0, 30°C, mutant D31Q); Mycobacterium avium [Boeck 2007]
- 1.5 s-1 for 7,8-dihydrofolate (pH 8.0, 25°C); Haloarcula japonica [Miyashita 2017]
- 1.59 s-1 for 7,8-dihydrofolate (mutant enzyme R44H, at 15°C, pH not specified in the publication); Escherichia coli [Yokota 2010]
- 1.6 s-1 for 7,8-dihydrofolate (with NADH as cosubstrate, at 25°C and 100 mM HEPES, pH 7.5); Mycobacterium tuberculosis [Czekster 2011]
- 1.7 s-1 for 7,8-dihydrofolate (deletion mutant DELTAGly121, at pH 7.0 and 25°C); Escherichia coli [Horiuchi 2010]
- 1.7 s-1 for 7,8-dihydrofolate (mutant F31P/Q35E, pH 7.6, 23°C); Homo sapiens [Volpato 2007]
- 1.7 s-1 for 7,8-dihydrofolate (mutant F31P/Q35H, pH 7.6, 23°C); Homo sapiens [Volpato 2007]
- 1.7 s-1 for 7,8-dihydrofolate (mutant enzyme Y102F, at pH 7.0 and 25°C); Bacillus anthracis [Beierlein 2010]
- 1.7 s-1 for 7,8-dihydrofolate (mutant isoform that carries the K32M mutation in gene copies 1 and 3 and the Q67H mutation in gene copies 2 and 4, pH 7.0, 30°C); Escherichia coli [Feng 2008]
- 1.78 s-1 for 7,8-dihydrofolate (mutant enzyme R44G, at 15°C, pH not specified in the publication); Escherichia coli [Yokota 2010]
- 1.9 s-1 for 7,8-dihydrofolate (mutant N51I/C59R/N108T/I164L, pH 7.0); Plasmodium falciparum [Japrung 2007]
- 1.9 s-1 for 7,8-dihydrofolate (mutant enzyme R44Q, at 15°C, pH not specified in the publication); Escherichia coli [Yokota 2010]
- 10 s-1 for 7,8-dihydrofolate (chimera with Haemophilus influenzae enzyme, pH 7, 25°C); Escherichia coli [Rodrigues 2019]
- 10 s-1 for 7,8-dihydrofolate (wild-type, pH 7.6, 23°C); Homo sapiens [Fossati 2008, Volpato 2007]
- 10 s-1 for NADPH (pH 7.0, 30°C, mutant L32D); Mycobacterium avium [Boeck 2007]
- 10 s-1 for NADPH (per binding site); Escherichia coli [Poe 1972]
- 10.8 s-1 for 7,8-dihydrofolate (at pH 7.0 and 15°C); Moritella profunda [Evans 2010]
- 100 s-1 for 7,8-dihydrofolate (form I); Enterococcus faecium [D'Souza 1972]
- 100 s-1 for 7,8-dihydrofolate (recombinant mutant L30K); Haloferax volcanii [Blecher 1993]
- 104.6 s-1 for 7,8-dihydrofolate (mutant M42W, pH 7.0, 25°C); Escherichia coli [Ohmae 2005]
- 108 s-1 for 7,8-dihydrofolate (recombinant enzyme); Pneumocystis carinii [Delves 1993]
- 109 s-1 for NADPH (pH 7.0, 25°C, under atmospheric pressure); Moritella japonica [Murakami 2010]
- 11 s-1 for NADPH (with 7,8-dihydrofolate); Escherichia coli [Stone 1988]
- 11.4 s-1 for 7,8-dihydrofolate (mutant N51I/C59R/S108N/I164L/I150V/N182I/N201D, pH 7.0); Plasmodium falciparum [Japrung 2007]
- 11.5 s-1 for 7,8-dihydrofolate; Saccharomyces cerevisiae [Nagelschmidt 1972]
- 11.7 s-1 for 7,8-dihydrofolate (pH 6.0, 25°C, presence of 200 mM NaCl); Haloarcula japonica [Miyashita 2017]
- 12 s-1 for 7,8-dihydrofolate (recombinant mutant S108C); Plasmodium falciparum [Sirawaraporn 1997]
- 12.4 s-1 for 7,8-dihydrofolate (mutant M42I, pH 7.0, 25°C); Escherichia coli [Ohmae 2005]
- 12.6 s-1 for 7,8-dihydrofolate (pH 7, 20°C, wild-type enzyme); Escherichia coli [Guo 2013]
- 12.6 s-1 for NADPH (pH 7, 20°C, wild-type enzyme); Escherichia coli [Guo 2013]
- 123 s-1 for 7,8-dihydrofolate (25°C, pH 7.4); Stenotrophomonas maltophilia [Navarro-Martinez 2007]
- 13 s-1 for 7,8-dihydrofolate (mutant M42G, pH 7.0, 25°C); Escherichia coli [Ohmae 2005]
- 13 s-1 for 7,8-dihydrofolate (wild-type, pH 7, 25°C); Escherichia coli [Rodrigues 2019]
- 13.5 s-1 for 7,8-dihydrofolate; Sus scrofa [Smith 1979b]
- 13.6 s-1 for 7,8-dihydrofolate (mutant N51I/C59R/S108N/I164L/D187A, pH 7.0); Plasmodium falciparum [Japrung 2007]
- 13.7 s-1 for 7,8-dihydrofolate (wild-type enzyme from plasmid); Escherichia coli [Shaw 1999]
- 130 s-1 for 7,8-dihydrofolate (pH 7.8, 25°C, recombinant enzyme); Schistosoma mansoni [Serrao 2017]
- 133 s-1 for 7,8-dihydrofolate (wild-type); Enterococcus faecium [Nixon 1968]
- 14 s-1 for 7,8-dihydrofolate (chimera with Listeria grayi enzyme, pH 7, 25°C); Escherichia coli [Rodrigues 2019]
- 14 s-1 for 7,8-dihydrofolate (mutant M42A, pH 7.0, 25°C); Escherichia coli [Ohmae 2005]
- 14.8 s-1 for 7,8-dihydrofolate (at pH 7.0 and 20°C); Moritella profunda [Evans 2010]
- 144 s-1 for dihydrofolate (pH 7.0, 25°C, under atmospheric pressure); Moritella japonica [Murakami 2010]
- 15 s-1 for 7,8-dihydrofolate (mutant type); Enterococcus faecium [Nixon 1968]
- 15.7 s-1 for 7,8-dihydrofolate (mutant M42V, pH 7.0, 25°C); Escherichia coli [Ohmae 2005]
- 15.9 s-1 for 7,8-dihydrofolate (mutant M42E, pH 7.0, 25°C); Escherichia coli [Ohmae 2005]
- 15.9 s-1 for 7,8-dihydrofolate (pH 6, temperature not specified in the publication, isolate PKNY146CSP); Plasmodium knowlesi [Ittarat 2018]
- 150.5 s-1 for NADPH (pH 7.0, 25°C, under atmospheric pressure); Photobacterium profundum [Murakami 2010]
- 156 s-1 for dihydrofolate (pH 7.0, 25°C, under atmospheric pressure); Photobacterium profundum [Murakami 2010]
- 157 s-1 for 7,8-dihydrofolate (recombinant mutant K37S/F69S, pH 7.4, 37°C); Pneumocystis carinii [Cody 2013]
- 157 s-1 for NADPH (recombinant mutant K37S/F69S, pH 7.4, 37°C); Pneumocystis carinii [Cody 2013]
- 158 s-1 for 7,8-dihydrofolate (recombinant mutant K37Q/F69S, pH 7.4, 37°C); Pneumocystis carinii [Cody 2013]
- 158 s-1 for NADPH (recombinant mutant K37Q/F69S, pH 7.4, 37°C); Pneumocystis carinii [Cody 2013]
- 16.2 s-1 for 7,8-dihydrofolate (mutant M1A/M16S/M20L/M42Y/M92F/C85A/C152S, 15°C, pH 7.0); Escherichia coli [Iwakura 2006]
- 16.2 s-1 for 7,8-dihydrofolate (pH 7.0, 30°C, mutant L32A); Mycobacterium avium [Boeck 2007]
- 16.5 s-1 for 7,8-dihydrofolate; Escherichia coli [Kraut 1987]
- 16.5 s-1 for 7,8-dihydrofolate (deletion mutant DELTAGly67, at pH 7.0 and 25°C); Escherichia coli [Horiuchi 2010]
- 16.8 s-1 for 7,8-dihydrofolate (recombinant enzyme); Homo sapiens [Cinquina 2000]
- 17 s-1 for 7,8-dihydrofolate (pH 6.8, 23°C); Methylorubrum extorquens [Burton 2018]
- 17.8 s-1 for NADPH (pH 7.0, 30°C, mutant L32A); Mycobacterium avium [Boeck 2007]
- 18 s-1 for 7,8-dihydrofolate (with NADPH); Escherichia coli [Stone 1988]
- 18.4 s-1 for dihydrofolate (pH 7.0, 25°C, under atmospheric pressure); Escherichia coli [Murakami 2010]
- 18.7 s-1 for 7,8-dihydrofolate (at pH 7.0 and 25°C); Moritella profunda [Evans 2010]
- 18.7 s-1 for 7,8-dihydrofolate (mutant M42T, pH 7.0, 25°C); Escherichia coli [Ohmae 2005]
- 18.7 s-1 for 7,8-dihydrofolate (pH 7.0, 30°C, mutant V76A); Mycobacterium avium [Boeck 2007]
- 18.9 s-1 for 7,8-dihydrofolate (mutant M42L, pH 7.0, 25°C); Escherichia coli [Ohmae 2005]
- 19.2 s-1 for NADPH (pH 7.0, 25°C, under atmospheric pressure); Escherichia coli [Murakami 2010]
- 190 s-1 for 7,8-dihydrofolate (recombinant mutant K37S/F69N, pH 7.4, 37°C); Pneumocystis carinii [Cody 2013]
- 190 s-1 for NADPH (recombinant mutant K37S/F69N, pH 7.4, 37°C); Pneumocystis carinii [Cody 2013]
- 2 s-1 for 7,8-dihydrofolate (mutant enzyme R44T, at 15°C, pH not specified in the publication); Escherichia coli [Yokota 2010]
- 2 s-1 for 7,8-dihydrofolate (with acetylpyridine adenine nucleotide); Escherichia coli [Stone 1988]
- 2 s-1 for acetylpyridine adenine nucleotide (with 7,8-dihydrofolate); Escherichia coli [Stone 1988]
- 2 s-1 for NADPH (pH 8.0, 25°C, presence of 1000 mM NaCl); Haloarcula japonica [Miyashita 2017]
- 2-3.7 s-1 for NADPH (pH 7.0, 30°C, mutant V76A); Mycobacterium avium [Boeck 2007]
- 2-8 s-1 for 7,8-dihydrofolate (recombinant mutant N64F, pH 7.4, 37°C); Homo sapiens [Cody 2013]
- 2-8 s-1 for NADPH (recombinant mutant N64F, pH 7.4, 37°C); Homo sapiens [Cody 2013]
- 2.05 s-1 for NADPH (pH 7.0, 30°C, mutant D31E); Mycobacterium avium [Boeck 2007]
- 2.18 s-1 for NADPH (pH 7.0, 30°C, mutant D31Q); Mycobacterium avium [Boeck 2007]
- 2.2 s-1 for 7,8-dihydrofolate (pH 6, 25°C); Brugia malayi [Tobias 2018]
- 2.3 s-1 for 7,8-dihydrofolate (with NAPH as cosubstrate, at 25°C and 100 mM HEPES, pH 7.5); Mycobacterium tuberculosis [Czekster 2011]
- 2.41 s-1 for 7,8-dihydrofolate (mutant enzyme R44W, at 15°C, pH not specified in the publication); Escherichia coli [Yokota 2010]
- 2.43 s-1 for 7,8-dihydrofolate (mutant enzyme R44C, at 15°C, pH not specified in the publication); Escherichia coli [Yokota 2010]
- 2.5 s-1 for NADPH (pH 6.0, 25°C); Haloarcula japonica [Miyashita 2017]
- 2.7 s-1 for 7,8-dihydrofolate (pH 8.0, 25°C, presence of 500 mM NaCl); Haloarcula japonica [Miyashita 2017]
- 2.8 s-1 for 7,8-dihydrofolate (mutant V115A, pH 7.6, 23°C); Homo sapiens [Fossati 2008]
- 2.8 s-1 for NADPH (mutant W48Y, 25°C, pH 7.0); Plasmodium falciparum [Kamchonwongpaisan 2007]
- 2.8 s-1 for NADPH (pH 8.0, 25°C, presence of 500 mM NaCl); Haloarcula japonica [Miyashita 2017]
- 20.3 s-1 for NADPH (pH 6.0, 25°C, presence of 500 mM NaCl); Haloarcula japonica [Miyashita 2017]
- 20.5 s-1 for 7,8-dihydrofolate (pH 7.0, 30°C, wild-type); Mycobacterium avium [Boeck 2007]
- 20.7 s-1 for 7,8-dihydrofolate (pH 6.0, 25°C, presence of 500 mM NaCl); Haloarcula japonica [Miyashita 2017]
- 204 s-1 for 7,8-dihydrofolate (recombinant mutant F69S, pH 7.4, 37°C); Pneumocystis carinii [Cody 2013]
- 204 s-1 for NADPH (recombinant mutant F69S, pH 7.4, 37°C); Pneumocystis carinii [Cody 2013]
- 21 s-1 for 7,8-dihydrofolate (pH 7.0, 30°C, mutant L32F); Mycobacterium avium [Boeck 2007]
- 21 s-1 for 7,8-dihydrofolate (recombinant mutant Q35S/N64F, pH 7.4, 37°C); Homo sapiens [Cody 2013]
- 21 s-1 for 7,8-dihydrofolate (recombinant mutant S108A); Plasmodium falciparum [Sirawaraporn 1997]
- 21 s-1 for NADPH (recombinant mutant Q35S/N64F, pH 7.4, 37°C); Homo sapiens [Cody 2013]
- 218 s-1 for NADPH (pH 7.0, 60°C); Geobacillus stearothermophilus [Kim 2005]
- 22.6 s-1 for 7,8-dihydrofolate (mutant M42S, pH 7.0, 25°C); Escherichia coli [Ohmae 2005]
- 22.8 s-1 for 7,8-dihydrofolate (pH 7.5, temperature not specified in the publication); Escherichia coli [Sah 2018]
- 223 s-1 for 7,8-dihydrofolate (recombinant mutant K37Q/F69N, pH 7.4, 37°C); Pneumocystis carinii [Cody 2013]
- 223 s-1 for NADPH (recombinant mutant K37Q/F69N, pH 7.4, 37°C); Pneumocystis carinii [Cody 2013]
- 23 s-1 for 7,8-dihydrofolate (recombinant mutant Q35S/N64S, pH 7.4, 37°C); Homo sapiens [Cody 2013]
- 23 s-1 for 7,8-dihydrofolate (recombinant mutant S108G); Plasmodium falciparum [Sirawaraporn 1997]
- 23 s-1 for NADPH (recombinant mutant Q35S/N64S, pH 7.4, 37°C); Homo sapiens [Cody 2013]
- 23.1 s-1 for 7,8-dihydrofolate (deletion mutant DELTAArg52/DELTAGly67, at pH 7.0 and 25°C); Escherichia coli [Horiuchi 2010]
- 23.2 s-1 for NADPH (pH 7.0, 30°C, mutant L32F); Mycobacterium avium [Boeck 2007]
- 235 s-1 for 7,8-dihydrofolate (recombinant wild-type enzyme, pH 7.4, 37°C); Pneumocystis carinii [Cody 2013]
- 235 s-1 for NADPH (recombinant wild-type enzyme, pH 7.4, 37°C); Pneumocystis carinii [Cody 2013]
- 24 s-1 for 7,8-dihydrofolate (deletion mutant DELTAAla145, at pH 7.0 and 25°C); Escherichia coli [Horiuchi 2010]
- 24 s-1 for 7,8-dihydrofolate (mutant M42P, pH 7.0, 25°C); Escherichia coli [Ohmae 2005]
- 24 s-1 for 7,8-dihydrofolate (recombinant mutant Q35S, pH 7.4, 37°C); Homo sapiens [Cody 2013]
- 24 s-1 for NADPH (recombinant mutant Q35S, pH 7.4, 37°C); Homo sapiens [Cody 2013]
- 24.3 s-1 for 7,8-dihydrofolate (mutant M42Q, pH 7.0, 25°C); Escherichia coli [Ohmae 2005]
- 24.6 s-1 for 7,8-dihydrofolate (mutant L20M from plasmid); Escherichia coli [Shaw 1999]
- 24.6 s-1 for 7,8-dihydrofolate (wild-type, pH 7.0, 25°C); Escherichia coli [Ohmae 2005]
- 24.8 s-1 for 7,8-dihydrofolate (wild type enzyme, at pH 7.0 and 25°C); Escherichia coli [Horiuchi 2010]
- 25.2 s-1 for 7,8-dihydrofolate (double mutant L16M/L20M from plasmid); Escherichia coli [Shaw 1999]
- 25.3 s-1 for 7,8-dihydrofolate (at pH 7.0 and 30°C); Moritella profunda [Evans 2010]
- 25.8 s-1 for 7,8-dihydrofolate (mutant M1A/M16F/M20L/M42Y/M92F/C85A/C152S, 15°C, pH 7.0); Escherichia coli [Iwakura 2006]
- 26 s-1 for 7,8-dihydrofolate (recombinant mutant S37Q/S69F, pH 7.4, 37°C); Pneumocystis jirovecii [Cody 2013]
- 26 s-1 for 7,8-dihydrofolate (recombinant wild-type enzyme, pH 7.4, 37°C); Homo sapiens [Cody 2013]
- 26 s-1 for NADPH (recombinant mutant S37Q/S69F, pH 7.4, 37°C); Pneumocystis jirovecii [Cody 2013]
- 26 s-1 for NADPH (recombinant wild-type enzyme, pH 7.4, 37°C); Homo sapiens [Cody 2013]
- 26.6 s-1 for 7,8-dihydrofolate (mutant M42H, pH 7.0, 25°C); Escherichia coli [Ohmae 2005]
- 26.8 s-1 for NADPH (pH 7.0, 30°C, wild-type); Mycobacterium avium [Boeck 2007]
- 27 s-1 for 7,8-dihydrofolate (pH 7.4, 37°C, mutant Q35S/N64S); Homo sapiens [Cody 2009b]
- 28.1 s-1 for NADPH (pH 7.5, temperature not specified in the publication, cosubstrate: 7,8-dihydrofolate); Escherichia coli [Sah 2018]
- 28.3 s-1 for 7,8-dihydrofolate (mutant N51I/C59R/S108N/I164L/K96N, pH 7.0); Plasmodium falciparum [Japrung 2007]
- 28.8 s-1 for 7,8-dihydrofolate (at pH 7.0 and 45°C); Moritella profunda [Evans 2010]
- 284 s-1 for 7,8-dihydrofolate (pH 7.4, 37°C, wild-type enzyme); Pneumocystis carinii [Cody 2009b]
- 29 s-1 for 7,8-dihydrofolate (chimera with Saccharomyces cerevisiae enzyme, pH 7, 25°C); Escherichia coli [Rodrigues 2019]
- 29 s-1 for 7,8-dihydrofolate (wild-type enzyme); Leishmania major [Arrebola 1994]
- 3 s-1 for 7,8-dihydrofolate (isozyme I); Lacticaseibacillus casei [Gundersen 1972]
- 3-6 s-1 for 7,8-dihydrofolate (pH 7.4, 37°C, mutant K37Q); Pneumocystis carinii [Cody 2009b]
- 3-6 s-1 for 7,8-dihydrofolate (recombinant mutant N64S, pH 7.4, 37°C); Homo sapiens [Cody 2013]
- 3-6 s-1 for 7,8-dihydrofolate (recombinant mutant Q35K/N64S, pH 7.4, 37°C); Homo sapiens [Cody 2013]
- 3-6 s-1 for 7,8-dihydrofolate (recombinant wild-type enzyme, pH 7.4, 37°C); Pneumocystis jirovecii [Cody 2013]
- 3-6 s-1 for NADPH (recombinant mutant N64S, pH 7.4, 37°C); Homo sapiens [Cody 2013]
- 3-6 s-1 for NADPH (recombinant mutant Q35K/N64S, pH 7.4, 37°C); Homo sapiens [Cody 2013]
- 3-6 s-1 for NADPH (recombinant wild-type enzyme, pH 7.4, 37°C); Pneumocystis jirovecii [Cody 2013]
- 3.05 s-1 for 7,8-dihydrofolate (mutant enzyme R44A, at 15°C, pH not specified in the publication); Escherichia coli [Yokota 2010]
- 3.1 s-1 for 7,8-dihydrofolate (pH 8.0, 25°C, presence of 200 mM NaCl); Haloarcula japonica [Miyashita 2017]
- 3.11 s-1 for 7,8-dihydrofolate (wild type enzyme, in 50 mM TES, pH 7.0, at 37°C); Trypanosoma brucei [Vanichtanankul 2011]
- 3.14 s-1 for 7,8-dihydrofolate (recombinant wild-type enzyme); Haloferax volcanii [Blecher 1993]
- 3.2 s-1 for NADPH (pH 8.0, 25°C, presence of 200 mM NaCl); Haloarcula japonica [Miyashita 2017]
- 3.3 s-1 for 7,8-dihydrofolate (mutant enzyme R44N, at 15°C, pH not specified in the publication); Escherichia coli [Yokota 2010]
- 3.3 s-1 for NADPH (mutant W48Y/N188Y, 25°C, pH 7.0); Plasmodium falciparum [Kamchonwongpaisan 2007]
- 3.4 s-1 for 7,8-dihydrofolate (pH 6.0, 25°C); Haloarcula japonica [Miyashita 2017]
- 3.58 s-1 for 7,8-dihydrofolate (pH 7.0, 30°C, mutant D31E); Mycobacterium avium [Boeck 2007]

References:
[Kraut 1987] Kraut, J.; Matthews, D.A. Dihydrofolate reductase (1987), Biol. Macromol. and Assem. (Junak, F. , McPherson, eds. ), 3, 1-71.
[Thibault 1989] Thibault, V.; Koen, M.J.; Gready, J.E. Enzymic properties of a new mechanism-based substrate for dihydrofolate reductase (1989), Biochemistry, 28, 6042-6049.
[Stone 1988] Stone, S.R.; Morrison, J.F. Dihydrofolate reductase from Escherichia coli: the kinetic mechanism with NADPH and reduced acetylpyridine adenine dinucleotide phosphate as substrates (1988), Biochemistry, 27, 5493-5499.
[Gundersen 1972] Gundersen, L.E.; Dunlap, R.B.; Harding, N.G.L.; Freisheim, J.H.; Otting, F.; Huennekens, F.M. Dihydrofolate reductase from amethopterin-resistant Lactobacillus casei (1972), Biochemistry, 11, 1018-1023.
[Poe 1972] Poe, M.; Greenfield, N.J.; Hirshfield, J.M.; Williams, M.N.; Hoogsteen, K. Dihydrofolate reductase. Purification and characterization of the enzyme from an amethopterin-resistant mutant of Escherichia coli (1972), Biochemistry, 11, 1023-1030.
[Gutteridge 1969] Gutteridge, W.E.; McCormack, J.J.; Jaffee, J.J. Presence and properties of dihydrofolate reductases within the genus Crithidia (1969), Biochim. Biophys. Acta, 178, 453-458.
[Nixon 1968] Nixon, P.F.; Blakley, R.J. Dihydrofolate reductase of Streptococcus faecium. II. Purification and some properties of two dihydrofolate reductases from the amethopterin-resistant mutant Streptococcus faecium var. durans strain A (1968), J. Biol. Chem., 243, 4722-4731.
[D'Souza 1972] D'Souza, L.; Warwick, P.E.; Freisheim, J.H. Purification and properties of dihydrofolate reductase from an amethopterin-resistant strain of Streptococcus faecium (1972), Biochemistry, 11, 1528-1534.
[Dann 1976] Dann, J.G.; Ostler, G.; Bjur, R.A.; King, R.W.; Scudder, P.; Turner, P.C.; Roberts, G.C.K.; Burgen, A.S.V.; Harding, N.G.L. Large-scale purification and characterization of dihydrofolate reductase from a methotrexate-resistant strain of Lactobacillus casei (1976), Biochem. J., 157, 559-571.
[Reddy 1976] Reddy, V.A.; Rao, N.A. Dihydrofolate reductase from soybean seedlings. Characterization of the enzyme purified by affinity chromatography (1976), Arch. Biochem. Biophys., 174, 675-683.
[Ferone 1970] Ferone, R. Dihydrofolate reductase from pyrimethamine-resistant Plasmodium berghei (1970), J. Biol. Chem., 245, 850-854.
[Nagelschmidt 1972] Nagelschmidt, M.; Jaenicke, L. Dihydrofolate reductase from bakers yeast. Purification and properties (1972), Hoppe-Seyler's Z. Physiol. Chem., 353, 773-781.
[Al-Rubeai 1986] Al-Rubeai, M.; Dale, J.W. Purification and characterization of dihydrofolate reductase from Mycobacterium phlei (1986), Biochem. J., 235, 301-303.
[Smith 1979b] Smith, S.L.; Patrick, P.; Stone, D.; Phillips, A.W.; Burchall, J.J. Porcine liver dihydrofolate reductase. Purification, properties, and amino acid sequence (1979), J. Biol. Chem., 254, 11475-11484.
[Haber 1981] Haber, D.A.; Beverley, S.M.; Kiely, M.L.; Schimke, R.T. Properties of an altered dihydrofolate reductase encoded by amplified genes in cultured mouse fibroblasts (1981), J. Biol. Chem., 256, 9501-9510.
[Morandi 1981] Morandi, C.; Attardi, G. Isolation and characterization of dihydrofolic acid reductase from methotrexate-sensitive and -resistant human cell lines (1981), J. Biol. Chem., 256, 10169-10175.
[Delcamp 1983] Delcamp, T.J.; Susten, S.S.; Blankenship, D.T.; Freisheim, J.H. Purification and characterization of dihydrofolate reductase from methotrexate-resistant human lymphoblastoid cells (1983), Biochemistry, 22, 633-639.
[Fan 1997] Fan, Y.X.; Wang, B.; Jing, G.Z. Soluble expression in Escherichia coli, one-step purification, and characterization of Chinese hamster dihydrofolate reductase (1997), Protein Expr. Purif., 9, 246-252.
[Delves 1993] Delves, C.J.; Ballantine, S.P.; Tansik, R.L.; Baccanari, D.P.; Stammers, D.K. Refolding of recombinant Pneumocystis carinii dihydrofolate reductase and characterization of the enzyme (1993), Protein Expr. Purif., 4, 16-23.
[Shaw 1999] Shaw, D.; Odom, J.D.; Dunlap, R.B. High expression and steady-state kinetic characterization of methionine site-directed mutants of Escherichia coli methionyl- and selenomethionyl-dihydrofolate reductase (1999), Biochim. Biophys. Acta, 1429, 401-410.
[Sirawaraporn 1997] Sirawaraporn, W.; Yongkiettrakul, S.; Sirawaraporn, R.; Yuthavong, Y.; Santi, D.V. Plasmodium falciparum: asparagine mutant at residue 108 of dihydrofolate reductase is an optimal antifolate-resistant single mutant (1997), Exp. Parasitol., 87, 245-252.
[Cinquina 2000] Cinquina, C.C.; Grogan, E.; Sun, R.; Lin, S.F.; Beardsley, G.P.; Miller, G. Dihydrofolate reductase from Kaposi's sarcoma-associated herpesvirus (2000), Virology, 268, 201-217.
[Tahar 2001] Tahar, R.; de Pecoulas, P.E.; Basco, L.K.; Chiadmi, M.; Mazabraud, A. Kinetic properties of dihydrofolate reductase from wild-type and mutant Plasmodium vivax expressed in Escherichia coli (2001), Mol. Biochem. Parasitol., 113, 241-249.
[Blecher 1993] Blecher, O.; Goldman, S.; Mevarech, M. High expression in Escherichia coli of the gene coding for dihydrofolate reductase of the extremely halophilic archaebacterium Haloferax volcanii. Reconstitution of the active enzyme and mutation studies (1993), Eur. J. Biochem., 216, 199-203.
[Arrebola 1994] Arrebola, R.; Olmo, A.; Reche, P.; Garvey, E.P.; Santi, D.V.; Ruiz-Perez, L.M.; Gonzalez-Pacanowska, D. Isolation and characterization of a mutant dihydrofolate reductase-thymidylate synthase from methotrexate-resistant Leishmania cells (1994), J. Biol. Chem., 269, 10590-10596.
[Xu 2003] Xu, Y.; Feller, G.; Gerday, C.; Glansdorff, N. Moritella cold-active dihydrofolate reductase: are there natural limits to optimization of catalytic efficiency at low temperature? (2003), J. Bacteriol., 185, 5519-5526.
[Kim 2005] Kim, H.S.; Damo, S.M.; Lee, S.Y.; Wemmer, D.; Klinman, J.P. Structure and hydride transfer mechanism of a moderate thermophilic dihydrofolate reductase from Bacillus stearothermophilus and comparison to its mesophilic and hyperthermophilic homologues (2005), Biochemistry, 44, 11428-11439.
[Ohmae 2005] Ohmae, E.; Fukumizu, Y.; Iwakura, M.; Gekko, K. Effects of mutation at methionine-42 of Escherichia coli dihydrofolate reductase on stability and function: implication of hydrophobic interactions (2005), J. Biochem., 137, 643-652.
[Iwakura 2006] Iwakura, M.; Maki, K.; Takahashi, H.; Takenawa, T.; Yokota, A.; Katayanagi, K.; Kamiyama, T.; Gekko, K. Evolutional design of a hyperactive cysteine- and methionine-free mutant of Escherichia coli dihydrofolate reductase (2006), J. Biol. Chem., 281, 13234-13246.
[Japrung 2007] Japrung, D.; Leartsakulpanich, U.; Chusacultanachai, S.; Yuthavong, Y. Conflicting requirements of Plasmodium falciparum dihydrofolate reductase mutations conferring resistance to pyrimethamine-WR99210 combination (2007), Antimicrob. Agents Chemother., 51, 4356-4360.
[Feng 2008] Feng, J.; Goswami, S.; Howell, E.E. R67, the other dihydrofolate reductase: rational design of an alternate active site configuration (2008), Biochemistry, 47, 555-565.
[Boehr 2008] Boehr, D.D.; Dyson, H.J.; Wright, P.E. Conformational relaxation following hydride transfer plays a limiting role in dihydrofolate reductase catalysis (2008), Biochemistry, 47, 9227-9233.
[Boeck 2007] Boeck, R.A.; Soulages, J.L.; Barrow, W.W. Substrate and inhibitor specificity of Mycobacterium avium dihydrofolate reductase (2007), FEBS J., 274, 3286-3298.
[Kamchonwongpaisan 2007] Kamchonwongpaisan, S.; Vanichtanankul, J.; Taweechai, S.; Chitnumsub, P.; Yuthavong, Y. The role of tryptophan-48 in catalysis and binding of inhibitors of Plasmodium falciparum dihydrofolate reductase (2007), Int. J. Parasitol., 37, 787-793.
[Fossati 2008] Fossati, E.; Volpato, J.P.; Poulin, L.; Guerrero, V.; Dugas, D.A.; Pelletier, J.N. 2-tier bacterial and in vitro selection of active and methotrexate-resistant variants of human dihydrofolate reductase (2008), J. Biomol. Screen., 13, 504-514.
[Navarro-Martinez 2007] Navarro-Martinez, M.D.; Cabezas-Herrera, J.; Garcia-Canovas, F.; Rodriguez-Lopez, J.N. Inhibition of Stenotrophomonas maltophilia dihydrofolate reductase by methotrexate: a single slow-binding process (2007), J. Enzyme Inhib. Med. Chem., 22, 377-382.
[Volpato 2007] Volpato, J.P.; Fossati, E.; Pelletier, J.N. Increasing methotrexate resistance by combination of active-site mutations in human dihydrofolate reductase (2007), J. Mol. Biol., 373, 599-611.
[Sandefur 2007] Sandefur, C.I.; Wooden, J.M.; Quaye, I.K.; Sirawaraporn, W.; Sibley, C.H. Pyrimethamine-resistant dihydrofolate reductase enzymes of Plasmodium falciparum are not enzymatically compromised in vitro (2007), Mol. Biochem. Parasitol., 154, 1-5.
[Cody 2009b] Cody, V.; Pace, J.; Makin, J.; Piraino, J.; Queener, S.F.; Rosowsky, A. Correlations of inhibitor kinetics for Pneumocystis jirovecii and human dihydrofolate reductase with structural data for human active site mutant enzyme complexes (dagger) (double dagger) (2009), Biochemistry, 48, 1702-1711.
[Lee 2010] Lee, J.; Yennawar, N.H.; Gam, J.; Benkovic, S.J. Kinetic and structural characterization of dihydrofolate reductase from Streptococcus pneumoniae (2010), Biochemistry, 49, 195-206.
[Murakami 2010] Murakami, C.; Ohmae, E.; Tate, S.; Gekko, K.; Nakasone, K.; Kato, C. Cloning and characterization of dihydrofolate reductases from deep-sea bacteria (2010), J. Biochem., 147, 591-599.
[Vanichtanankul 2011] Vanichtanankul, J.; Taweechai, S.; Yuvaniyama, J.; Vilaivan, T.; Chitnumsub, P.; Kamchonwongpaisan, S.; Yuthavong, Y. Trypanosomal dihydrofolate reductase reveals natural antifolate resistance (2011), ACS Chem. Biol., 6, 905-911.
[Yokota 2010] Yokota, A.; Takahashi, H.; Takenawa, T.; Arai, M. Probing the roles of conserved arginine-44 of Escherichia coli dihydrofolate reductase in its function and stability by systematic sequence perturbation analysis (2010), Biochem. Biophys. Res. Commun., 391, 1703-1707.
[Czekster 2011] Czekster, C.M.; Vandemeulebroucke, A.; Blanchard, J.S. Kinetic and chemical mechanism of the dihydrofolate reductase from Mycobacterium tuberculosis (2011), Biochemistry, 50, 367-375.
[Horiuchi 2010] Horiuchi, Y.; Ohmae, E.; Tate, S.; Gekko, K. Coupling effects of distal loops on structural stability and enzymatic activity of Escherichia coli dihydrofolate reductase revealed by deletion mutants (2010), Biochim. Biophys. Acta, 1804, 846-855.
[Evans 2010] Evans, R.M.; Behiry, E.M.; Tey, L.H.; Guo, J.; Loveridge, E.J.; Allemann, R.K. Catalysis by dihydrofolate reductase from the psychropiezophile Moritella profunda (2010), ChemBioChem, 11, 2010-2017.
[Beierlein 2010] Beierlein, J.M.; Karri, N.G.; Anderson, A.C. Targeted mutations of Bacillus anthracis dihydrofolate reductase condense complex structure-activity relationships (2010), J. Med. Chem., 53, 7327-7336.
[Wang 2012] Wang, W.; Gao, J.; Wang, J.; Liu, C.; Meng, Y. Cloning, expression and enzymatic properties analysis of dihydrofolate reductase gene from the silkworm, Bombyx mori (2012), Mol. Biol. Rep., 39, 10285-10291.
[Serrao 2017] Serrao, V.; Romanello, L.; Cassago, A.; de Souza, J.; Cheleski, J.; DeMarco, R.; Brandao-Neto, J.; Pereira, H. Structure and kinetics assays of recombinant Schistosoma mansoni dihydrofolate reductase (2017), Acta Trop., 170, 190-196 .
[Cody 2013] Cody, V.; Pace, J.; Queener, S.; Adair, O.; Gangjee, A. Kinetic and structural analysis for potent antifolate inhibition of Pneumocystis jirovecii, Pneumocystis carinii, and human dihydrofolate reductases and their active-site variants (2013), Antimicrob. Agents Chemother., 57, 2669-2677 .
[Osorio 2013] Osorio, E.; Aguilera, C.; Naranjo, N.; Mari­n, M.; Muskus, C. Biochemical characterization of the bifunctional enzyme dihydrofolate reductase-thymidylate synthase from Leishmania (Viannia) and its evaluation as a drug target (2013), Biomedica, 33, 393-401 .
[Perez-Abraham 2016] Perez-Abraham, R.; Sanchez, K.; Alfonso, M.; Gubler, U.; Siekierka, J.; Goodey, N. Expression, purification and enzymatic characterization of Brugia malayi dihydrofolate reductase (2016), Protein Expr. Purif., 128, 81-85 .
[Guo 2013] Guo, J.; Loveridge, E.J.; Luk, L.Y.; Allemann, R.K. Effect of dimerization on dihydrofolate reductase catalysis (2013), Biochemistry, 52, 3881-3887 .
[Sah 2018] Sah, S.; Shah, R.; Govindan, A.; Varada, R.; Rex, K.; Varshney, U. Utilisation of 10-formyldihydrofolate as substrate by dihydrofolate reductase (DHFR) and 5-aminoimidazole-4-carboxamide ribonucleotide (AICAR) tranformylase/IMP cyclohydrolase (PurH) in Escherichia coli (2018), Microbiology, 164, 982-991 .
[Miyashita 2017] Miyashita, Y.; Ohmae, E.; Ikura, T.; Nakasone, K.; Katayanagi, K. Halophilic mechanism of the enzymatic function of a moderately halophilic dihydrofolate reductase from Haloarcula japonica strain TR-1 (2017), Extremophiles, 21, 591-602 .
[Burton 2018] Burton, M.; Abanobi, C.; Wang, K.; Ma, Y.; Rasche, M. Substrate specificity analysis of dihydrofolate/dihydromethanopterin reductase homologs in methylotrophic alpha-proteobacteria (2018), Front. Microbiol., 9, 2439 .
[Ittarat 2018] Ittarat, W.; Pornthanakasem, W.; Mungthin, M.; Suwandittakul, N.; Leelayoova, S.; Tarnchompoo, B.; Yuthavong, Y.; Kongkasuriyachai, D.; Leartsakulpanich, U. Characterization of Plasmodium knowlesi dihydrofolate reductase-thymidylate synthase and sensitivity to antifolates (2018), Parasitol. Int., 67, 787-792 .
[Tobias 2018] Tobias, A.M.; Toska, D.; Lange, K.; Eck, T.; Bhat, R.; Janson, C.A.; Rotella, D.P.; Gubler, U.; Goodey, N.M. Expression, purification, and inhibition profile of dihydrofolate reductase from the filarial nematode Wuchereria bancrofti (2018), PLoS ONE, 13, e0197173 .
[Rodrigues 2019] Rodrigues, J.V.; Ogbunugafor, C.B.; Hartl, D.L.; Shakhnovich, E.I. Chimeric dihydrofolate reductases display properties of modularity and biophysical diversity (2019), Protein Sci., 28, 1359-1367 .